Taz1p (UniProt N1NWI7) (part 29 of 35)

Organism: Saccharomyces cerevisiae S288C

Metabolites:
CL(12:0/18:1(9Z)/18:1(11Z)/24:1(11Z)); CL(12:0/18:1(9Z)/18:1(11Z)/24:1(9Z)); CL(12:0/18:1(9Z)/18:1(9Z)/18:1(11Z)); CL(12:0/18:1(9Z)/18:1(9Z)/18:1(9Z)); CL(12:0/18:1(9Z)/18:1(9Z)/20:0); CL(12:0/18:1(9Z)/18:1(9Z)/20:1(11Z)); CL(12:0/18:1(9Z)/18:1(9Z)/20:1(13Z)); CL(12:0/18:1(9Z)/18:1(9Z)/22:0); CL(12:0/18:1(9Z)/18:1(9Z)/22:1(11Z)); CL(12:0/18:1(9Z)/18:1(9Z)/22:1(9Z)); CL(12:0/18:1(9Z)/18:1(9Z)/24:0); CL(12:0/18:1(9Z)/18:1(9Z)/24:1(11Z)); CL(12:0/18:1(9Z)/18:1(9Z)/24:1(9Z)); CL(12:0/18:1(9Z)/20:0/20:0); CL(12:0/18:1(9Z)/20:0/20:1(11Z)); CL(12:0/18:1(9Z)/20:0/20:1(13Z)); CL(12:0/18:1(9Z)/20:0/22:0); CL(12:0/18:1(9Z)/20:0/22:1(11Z)); CL(12:0/18:1(9Z)/20:0/22:1(9Z)); CL(12:0/18:1(9Z)/20:1(11Z)/20:1(11Z)); CL(12:0/18:1(9Z)/20:1(11Z)/20:1(13Z)); CL(12:0/18:1(9Z)/20:1(11Z)/22:0); CL(12:0/18:1(9Z)/20:1(11Z)/22:1(11Z)); CL(12:0/18:1(9Z)/20:1(11Z)/22:1(9Z)); CL(12:0/18:1(9Z)/20:1(13Z)/20:1(11Z)); CL(12:0/18:1(9Z)/20:1(13Z)/20:1(13Z)); CL(12:0/18:1(9Z)/20:1(13Z)/22:0); CL(12:0/18:1(9Z)/20:1(13Z)/22:1(11Z)); CL(12:0/18:1(9Z)/20:1(13Z)/22:1(9Z)); CL(12:0/20:0/12:0/20:0); CL(12:0/20:0/20:0/20:0); CL(12:0/20:0/20:0/20:1(11Z)); CL(12:0/20:0/20:0/20:1(13Z)); CL(12:0/20:0/20:1(11Z)/20:1(11Z)); CL(12:0/20:0/20:1(11Z)/20:1(13Z)); CL(12:0/20:0/20:1(13Z)/20:1(11Z)); CL(12:0/20:0/20:1(13Z)/20:1(13Z)); CL(12:0/20:1(11Z)/12:0/20:1(11Z)); CL(12:0/20:1(11Z)/12:0/20:1(13Z)); CL(12:0/20:1(11Z)/20:1(11Z)/20:1(11Z)); CL(12:0/20:1(11Z)/20:1(11Z)/20:1(13Z)); CL(12:0/20:1(11Z)/20:1(13Z)/20:1(11Z)); CL(12:0/20:1(11Z)/20:1(13Z)/20:1(13Z)); CL(12:0/20:1(13Z)/12:0/20:1(11Z)); CL(12:0/20:1(13Z)/12:0/20:1(13Z)); CL(12:0/20:1(13Z)/20:1(11Z)/20:1(11Z)); CL(12:0/20:1(13Z)/20:1(11Z)/20:1(13Z)); CL(12:0/20:1(13Z)/20:1(13Z)/20:1(11Z)); CL(12:0/20:1(13Z)/20:1(13Z)/20:1(13Z)); CL(12:0/22:0/12:0/22:0); CL(12:0/22:1(11Z)/12:0/22:1(11Z)); CL(12:0/22:1(11Z)/12:0/22:1(9Z)); CL(12:0/22:1(9Z)/12:0/22:1(11Z)); CL(12:0/22:1(9Z)/12:0/22:1(9Z)); CL(12:0/23:1(11Z)/12:0/23:1(11Z)); CL(12:0/23:1(11Z)/12:0/23:1(9Z)); CL(12:0/23:1(9Z)/12:0/23:1(11Z)); CL(12:0/23:1(9Z)/12:0/23:1(9Z)); CL(12:0/24:0/12:0/24:0); CL(12:0/24:1(11Z)/12:0/24:1(11Z)); CL(12:0/24:1(11Z)/12:0/24:1(9Z)); CL(12:0/24:1(9Z)/12:0/24:1(11Z)); CL(12:0/24:1(9Z)/12:0/24:1(9Z)); CL(14:0/14:0/14:0/16:0); CL(14:0/14:0/14:0/18:0); CL(14:0/14:0/14:0/18:1(11Z)); CL(14:0/14:0/14:0/18:1(9Z)); CL(14:0/14:0/14:0/20:0); CL(14:0/14:0/14:0/20:1(11Z)); CL(14:0/14:0/14:0/20:1(13Z)); CL(14:0/14:0/14:0/22:0); CL(14:0/14:0/14:0/22:1(11Z)); CL(14:0/14:0/14:0/22:1(9Z)); CL(14:0/14:0/14:0/24:0); CL(14:0/14:0/14:0/24:1(11Z)); CL(14:0/14:0/14:0/24:1(9Z)); CL(14:0/14:0/14:0/26:0); CL(14:0/14:0/14:0/26:1(11Z)); CL(14:0/14:0/14:0/26:1(9Z)); CL(14:0/14:0/14:0/28:0); CL(14:0/14:0/14:0/28:1(11Z)); CL(14:0/14:0/14:0/28:1(9Z)); CL(14:0/14:0/14:0/30:0); CL(14:0/14:0/14:1(11Z)/18:0); CL(14:0/14:0/14:1(11Z)/18:1(11Z)); CL(14:0/14:0/14:1(11Z)/18:1(9Z)); CL(14:0/14:0/14:1(11Z)/20:0); CL(14:0/14:0/14:1(11Z)/20:1(11Z)); CL(14:0/14:0/14:1(11Z)/20:1(13Z)); CL(14:0/14:0/14:1(11Z)/22:0); CL(14:0/14:0/14:1(11Z)/22:1(11Z)); CL(14:0/14:0/14:1(11Z)/22:1(9Z)); CL(14:0/14:0/14:1(11Z)/24:0); CL(14:0/14:0/14:1(11Z)/24:1(11Z)); CL(14:0/14:0/14:1(11Z)/24:1(9Z)); CL(14:0/14:0/14:1(11Z)/26:0); CL(14:0/14:0/14:1(11Z)/26:1(11Z)); CL(14:0/14:0/14:1(11Z)/26:1(9Z)); CL(14:0/14:0/14:1(11Z)/28:0); CL(14:0/14:0/14:1(11Z)/28:1(11Z)); CL(14:0/14:0/14:1(11Z)/28:1(9Z)); CL(14:0/14:0/14:1(11Z)/30:0); CL(14:0/14:0/14:1(9Z)/18:0); CL(14:0/14:0/14:1(9Z)/18:1(11Z)); CL(14:0/14:0/14:1(9Z)/18:1(9Z)); CL(14:0/14:0/14:1(9Z)/20:0); CL(14:0/14:0/14:1(9Z)/20:1(11Z)); CL(14:0/14:0/14:1(9Z)/20:1(13Z)); CL(14:0/14:0/14:1(9Z)/22:0); CL(14:0/14:0/14:1(9Z)/22:1(11Z)); CL(14:0/14:0/14:1(9Z)/22:1(9Z)); CL(14:0/14:0/14:1(9Z)/24:0); CL(14:0/14:0/14:1(9Z)/24:1(11Z)); CL(14:0/14:0/14:1(9Z)/24:1(9Z)); CL(14:0/14:0/14:1(9Z)/26:0); CL(14:0/14:0/14:1(9Z)/26:1(11Z)); CL(14:0/14:0/14:1(9Z)/26:1(9Z)); CL(14:0/14:0/14:1(9Z)/28:0); CL(14:0/14:0/14:1(9Z)/28:1(11Z)); CL(14:0/14:0/14:1(9Z)/28:1(9Z)); CL(14:0/14:0/14:1(9Z)/30:0); CL(14:0/14:0/15:0/23:1(11Z)); CL(14:0/14:0/15:0/23:1(9Z)); CL(14:0/14:0/15:0/25:0); CL(14:0/14:0/15:0/25:1(11Z)); CL(14:0/14:0/15:0/25:1(9Z)); CL(14:0/14:0/15:0/27:0); CL(14:0/14:0/15:0/27:1(11Z)); CL(14:0/14:0/15:0/27:1(9Z)); CL(14:0/14:0/15:0/29:0); CL(14:0/14:0/15:1(11Z)/23:1(11Z)); CL(14:0/14:0/15:1(11Z)/23:1(9Z)); CL(14:0/14:0/15:1(11Z)/25:0); CL(14:0/14:0/15:1(11Z)/25:1(11Z)); CL(14:0/14:0/15:1(11Z)/25:1(9Z)); CL(14:0/14:0/15:1(11Z)/27:0); CL(14:0/14:0/15:1(11Z)/27:1(11Z)); CL(14:0/14:0/15:1(11Z)/27:1(9Z)); CL(14:0/14:0/15:1(11Z)/29:0); CL(14:0/14:0/15:1(9Z)/23:1(11Z)); CL(14:0/14:0/15:1(9Z)/23:1(9Z)); CL(14:0/14:0/15:1(9Z)/25:0); CL(14:0/14:0/15:1(9Z)/25:1(11Z)); CL(14:0/14:0/15:1(9Z)/25:1(9Z)); CL(14:0/14:0/15:1(9Z)/27:0); CL(14:0/14:0/15:1(9Z)/27:1(11Z)); CL(14:0/14:0/15:1(9Z)/27:1(9Z)); CL(14:0/14:0/15:1(9Z)/29:0); CL(14:0/14:0/16:0/16:1(11Z)); CL(14:0/14:0/16:0/16:1(9Z)); CL(14:0/14:0/16:0/18:0); CL(14:0/14:0/16:0/18:1(11Z)); CL(14:0/14:0/16:0/18:1(9Z)); CL(14:0/14:0/16:0/20:0); CL(14:0/14:0/16:0/20:1(11Z)); CL(14:0/14:0/16:0/20:1(13Z)); CL(14:0/14:0/16:0/22:0); CL(14:0/14:0/16:0/22:1(11Z)); CL(14:0/14:0/16:0/22:1(9Z)); CL(14:0/14:0/16:0/24:0); CL(14:0/14:0/16:0/24:1(11Z)); CL(14:0/14:0/16:0/24:1(9Z)); CL(14:0/14:0/16:0/26:0); CL(14:0/14:0/16:0/26:1(11Z)); CL(14:0/14:0/16:0/26:1(9Z)); CL(14:0/14:0/16:0/28:0); CL(14:0/14:0/16:0/28:1(11Z)); CL(14:0/14:0/16:0/28:1(9Z)); CL(14:0/14:0/16:1(11Z)/18:0); CL(14:0/14:0/16:1(11Z)/18:1(11Z)); CL(14:0/14:0/16:1(11Z)/18:1(9Z)); CL(14:0/14:0/16:1(11Z)/20:0); CL(14:0/14:0/16:1(11Z)/20:1(11Z)); CL(14:0/14:0/16:1(11Z)/20:1(13Z)); CL(14:0/14:0/16:1(11Z)/22:0); CL(14:0/14:0/16:1(11Z)/22:1(11Z)); CL(14:0/14:0/16:1(11Z)/22:1(9Z)); CL(14:0/14:0/16:1(11Z)/24:0); CL(14:0/14:0/16:1(11Z)/24:1(11Z)); CL(14:0/14:0/16:1(11Z)/24:1(9Z)); CL(14:0/14:0/16:1(11Z)/26:0); CL(14:0/14:0/16:1(11Z)/26:1(11Z)); CL(14:0/14:0/16:1(11Z)/26:1(9Z)); CL(14:0/14:0/16:1(11Z)/28:0); CL(14:0/14:0/16:1(11Z)/28:1(11Z)); CL(14:0/14:0/16:1(11Z)/28:1(9Z)); CL(14:0/14:0/16:1(9Z)/18:0); CL(14:0/14:0/16:1(9Z)/18:1(11Z)); CL(14:0/14:0/16:1(9Z)/18:1(9Z)); CL(14:0/14:0/16:1(9Z)/20:0); CL(14:0/14:0/16:1(9Z)/20:1(11Z)); CL(14:0/14:0/16:1(9Z)/20:1(13Z)); CL(14:0/14:0/16:1(9Z)/22:0); CL(14:0/14:0/16:1(9Z)/22:1(11Z)); CL(14:0/14:0/16:1(9Z)/22:1(9Z)); CL(14:0/14:0/16:1(9Z)/24:0); CL(14:0/14:0/16:1(9Z)/24:1(11Z)); CL(14:0/14:0/16:1(9Z)/24:1(9Z)); CL(14:0/14:0/16:1(9Z)/26:0); CL(14:0/14:0/16:1(9Z)/26:1(11Z)); CL(14:0/14:0/16:1(9Z)/26:1(9Z)); CL(14:0/14:0/16:1(9Z)/28:0); CL(14:0/14:0/16:1(9Z)/28:1(11Z)); CL(14:0/14:0/16:1(9Z)/28:1(9Z)); CL(14:0/14:0/18:0/18:1(11Z)); CL(14:0/14:0/18:0/18:1(9Z)); CL(14:0/14:0/18:0/20:0); CL(14:0/14:0/18:0/20:1(11Z)); CL(14:0/14:0/18:0/20:1(13Z)); CL(14:0/14:0/18:0/22:0); CL(14:0/14:0/18:0/22:1(11Z)); CL(14:0/14:0/18:0/22:1(9Z)); CL(14:0/14:0/18:0/24:0); CL(14:0/14:0/18:0/24:1(11Z)); CL(14:0/14:0/18:0/24:1(9Z)); CL(14:0/14:0/18:0/26:0); CL(14:0/14:0/18:0/26:1(11Z)); CL(14:0/14:0/18:0/26:1(9Z)); CL(14:0/14:0/18:1(11Z)/20:0); CL(14:0/14:0/18:1(11Z)/20:1(11Z)); CL(14:0/14:0/18:1(11Z)/20:1(13Z)); CL(14:0/14:0/18:1(11Z)/22:0); CL(14:0/14:0/18:1(11Z)/22:1(11Z)); CL(14:0/14:0/18:1(11Z)/22:1(9Z)); CL(14:0/14:0/18:1(11Z)/24:0); CL(14:0/14:0/18:1(11Z)/24:1(11Z)); CL(14:0/14:0/18:1(11Z)/24:1(9Z)); CL(14:0/14:0/18:1(11Z)/26:0); CL(14:0/14:0/18:1(11Z)/26:1(11Z)); CL(14:0/14:0/18:1(11Z)/26:1(9Z)); CL(14:0/14:0/18:1(9Z)/20:0); CL(14:0/14:0/18:1(9Z)/20:1(11Z)); CL(14:0/14:0/18:1(9Z)/20:1(13Z)); CL(14:0/14:0/18:1(9Z)/22:0); CL(14:0/14:0/18:1(9Z)/22:1(11Z)); CL(14:0/14:0/18:1(9Z)/22:1(9Z)); CL(14:0/14:0/18:1(9Z)/24:0); CL(14:0/14:0/18:1(9Z)/24:1(11Z)); CL(14:0/14:0/18:1(9Z)/24:1(9Z)); CL(14:0/14:0/18:1(9Z)/26:0); CL(14:0/14:0/18:1(9Z)/26:1(11Z)); CL(14:0/14:0/18:1(9Z)/26:1(9Z)); CL(14:0/14:0/20:0/20:1(11Z)); CL(14:0/14:0/20:0/20:1(13Z)); CL(14:0/14:0/20:0/22:0); CL(14:0/14:0/20:0/22:1(11Z)); CL(14:0/14:0/20:0/22:1(9Z)); CL(14:0/14:0/20:0/24:0); CL(14:0/14:0/20:0/24:1(11Z)); CL(14:0/14:0/20:0/24:1(9Z)); CL(14:0/14:0/20:1(11Z)/22:0); CL(14:0/14:0/20:1(11Z)/22:1(11Z)); CL(14:0/14:0/20:1(11Z)/22:1(9Z)); CL(14:0/14:0/20:1(11Z)/24:0); CL(14:0/14:0/20:1(11Z)/24:1(11Z)); CL(14:0/14:0/20:1(11Z)/24:1(9Z)); CL(14:0/14:0/20:1(13Z)/22:0); CL(14:0/14:0/20:1(13Z)/22:1(11Z)); CL(14:0/14:0/20:1(13Z)/22:1(9Z)); CL(14:0/14:0/20:1(13Z)/24:0); CL(14:0/14:0/20:1(13Z)/24:1(11Z)); CL(14:0/14:0/20:1(13Z)/24:1(9Z)); CL(14:0/14:0/22:0/22:1(11Z)); CL(14:0/14:0/22:0/22:1(9Z)); CL(14:0/14:1(11Z)/14:1(11Z)/18:0); CL(14:0/14:1(11Z)/14:1(11Z)/18:1(11Z)); CL(14:0/14:1(11Z)/14:1(11Z)/18:1(9Z)); CL(14:0/14:1(11Z)/14:1(11Z)/20:0); CL(14:0/14:1(11Z)/14:1(11Z)/20:1(11Z)); CL(14:0/14:1(11Z)/14:1(11Z)/20:1(13Z)); CL(14:0/14:1(11Z)/14:1(11Z)/22:0); CL(14:0/14:1(11Z)/14:1(11Z)/22:1(11Z)); CL(14:0/14:1(11Z)/14:1(11Z)/22:1(9Z)); CL(14:0/14:1(11Z)/14:1(11Z)/24:0); CL(14:0/14:1(11Z)/14:1(11Z)/24:1(11Z)); CL(14:0/14:1(11Z)/14:1(11Z)/24:1(9Z)); CL(14:0/14:1(11Z)/14:1(11Z)/26:0); CL(14:0/14:1(11Z)/14:1(11Z)/26:1(11Z)); CL(14:0/14:1(11Z)/14:1(11Z)/26:1(9Z)); CL(14:0/14:1(11Z)/14:1(11Z)/28:0); CL(14:0/14:1(11Z)/14:1(11Z)/28:1(11Z)); CL(14:0/14:1(11Z)/14:1(11Z)/28:1(9Z)); CL(14:0/14:1(11Z)/14:1(11Z)/30:0); CL(14:0/14:1(11Z)/14:1(9Z)/18:0); CL(14:0/14:1(11Z)/14:1(9Z)/18:1(11Z)); CL(14:0/14:1(11Z)/14:1(9Z)/18:1(9Z)); CL(14:0/14:1(11Z)/14:1(9Z)/20:0); CL(14:0/14:1(11Z)/14:1(9Z)/20:1(11Z)); CL(14:0/14:1(11Z)/14:1(9Z)/20:1(13Z)); CL(14:0/14:1(11Z)/14:1(9Z)/22:0); CL(14:0/14:1(11Z)/14:1(9Z)/22:1(11Z)); CL(14:0/14:1(11Z)/14:1(9Z)/22:1(9Z)); CL(14:0/14:1(11Z)/14:1(9Z)/24:0); CL(14:0/14:1(11Z)/14:1(9Z)/24:1(11Z)); CL(14:0/14:1(11Z)/14:1(9Z)/24:1(9Z)); CL(14:0/14:1(11Z)/14:1(9Z)/26:0); CL(14:0/14:1(11Z)/14:1(9Z)/26:1(11Z)); CL(14:0/14:1(11Z)/14:1(9Z)/26:1(9Z)); CL(14:0/14:1(11Z)/14:1(9Z)/28:0); CL(14:0/14:1(11Z)/14:1(9Z)/28:1(11Z)); CL(14:0/14:1(11Z)/14:1(9Z)/28:1(9Z)); CL(14:0/14:1(11Z)/14:1(9Z)/30:0); CL(14:0/14:1(11Z)/15:0/23:1(11Z)); CL(14:0/14:1(11Z)/15:0/23:1(9Z)); CL(14:0/14:1(11Z)/15:0/25:0); CL(14:0/14:1(11Z)/15:0/25:1(11Z)); CL(14:0/14:1(11Z)/15:0/25:1(9Z)); CL(14:0/14:1(11Z)/15:0/27:0); CL(14:0/14:1(11Z)/15:0/27:1(11Z)); CL(14:0/14:1(11Z)/15:0/27:1(9Z)); CL(14:0/14:1(11Z)/15:0/29:0); CL(14:0/14:1(11Z)/15:1(11Z)/23:1(11Z)); CL(14:0/14:1(11Z)/15:1(11Z)/23:1(9Z)); CL(14:0/14:1(11Z)/15:1(11Z)/25:0); CL(14:0/14:1(11Z)/15:1(11Z)/25:1(11Z)); CL(14:0/14:1(11Z)/15:1(11Z)/25:1(9Z)); CL(14:0/14:1(11Z)/15:1(11Z)/27:0); CL(14:0/14:1(11Z)/15:1(11Z)/27:1(11Z)); CL(14:0/14:1(11Z)/15:1(11Z)/27:1(9Z)); CL(14:0/14:1(11Z)/15:1(11Z)/29:0); CL(14:0/14:1(11Z)/15:1(9Z)/23:1(11Z)); CL(14:0/14:1(11Z)/15:1(9Z)/23:1(9Z)); CL(14:0/14:1(11Z)/15:1(9Z)/25:0); CL(14:0/14:1(11Z)/15:1(9Z)/25:1(11Z)); CL(14:0/14:1(11Z)/15:1(9Z)/25:1(9Z)); CL(14:0/14:1(11Z)/15:1(9Z)/27:0); CL(14:0/14:1(11Z)/15:1(9Z)/27:1(11Z)); CL(14:0/14:1(11Z)/15:1(9Z)/27:1(9Z)); CL(14:0/14:1(11Z)/15:1(9Z)/29:0); CL(14:0/14:1(11Z)/16:0/16:0); CL(14:0/14:1(11Z)/16:0/16:1(11Z)); CL(14:0/14:1(11Z)/16:0/16:1(9Z)); CL(14:0/14:1(11Z)/16:0/18:0); CL(14:0/14:1(11Z)/16:0/18:1(11Z)); CL(14:0/14:1(11Z)/16:0/18:1(9Z)); CL(14:0/14:1(11Z)/16:0/20:0); CL(14:0/14:1(11Z)/16:0/20:1(11Z)); CL(14:0/14:1(11Z)/16:0/20:1(13Z)); CL(14:0/14:1(11Z)/16:0/22:0); CL(14:0/14:1(11Z)/16:0/22:1(11Z)); CL(14:0/14:1(11Z)/16:0/22:1(9Z)); CL(14:0/14:1(11Z)/16:0/24:0); CL(14:0/14:1(11Z)/16:0/24:1(11Z)); CL(14:0/14:1(11Z)/16:0/24:1(9Z)); CL(14:0/14:1(11Z)/16:0/26:0); CL(14:0/14:1(11Z)/16:0/26:1(11Z)); CL(14:0/14:1(11Z)/16:0/26:1(9Z)); CL(14:0/14:1(11Z)/16:0/28:0); CL(14:0/14:1(11Z)/16:0/28:1(11Z)); CL(14:0/14:1(11Z)/16:0/28:1(9Z)); CL(14:0/14:1(11Z)/16:1(11Z)/16:1(11Z)); CL(14:0/14:1(11Z)/16:1(11Z)/16:1(9Z)); CL(14:0/14:1(11Z)/16:1(11Z)/18:0); CL(14:0/14:1(11Z)/16:1(11Z)/18:1(11Z)); CL(14:0/14:1(11Z)/16:1(11Z)/18:1(9Z)); CL(14:0/14:1(11Z)/16:1(11Z)/20:0); CL(14:0/14:1(11Z)/16:1(11Z)/20:1(11Z)); CL(14:0/14:1(11Z)/16:1(11Z)/20:1(13Z)); CL(14:0/14:1(11Z)/16:1(11Z)/22:0); CL(14:0/14:1(11Z)/16:1(11Z)/22:1(11Z)); CL(14:0/14:1(11Z)/16:1(11Z)/22:1(9Z)); CL(14:0/14:1(11Z)/16:1(11Z)/24:0); CL(14:0/14:1(11Z)/16:1(11Z)/24:1(11Z)); CL(14:0/14:1(11Z)/16:1(11Z)/24:1(9Z)); CL(14:0/14:1(11Z)/16:1(11Z)/26:0); CL(14:0/14:1(11Z)/16:1(11Z)/26:1(11Z)); CL(14:0/14:1(11Z)/16:1(11Z)/26:1(9Z)); CL(14:0/14:1(11Z)/16:1(11Z)/28:0); CL(14:0/14:1(11Z)/16:1(11Z)/28:1(11Z)); CL(14:0/14:1(11Z)/16:1(11Z)/28:1(9Z)); CL(14:0/14:1(11Z)/16:1(9Z)/16:1(11Z)); CL(14:0/14:1(11Z)/16:1(9Z)/16:1(9Z)); CL(14:0/14:1(11Z)/16:1(9Z)/18:0); CL(14:0/14:1(11Z)/16:1(9Z)/18:1(11Z)); CL(14:0/14:1(11Z)/16:1(9Z)/18:1(9Z)); CL(14:0/14:1(11Z)/16:1(9Z)/20:0); CL(14:0/14:1(11Z)/16:1(9Z)/20:1(11Z)); CL(14:0/14:1(11Z)/16:1(9Z)/20:1(13Z)); CL(14:0/14:1(11Z)/16:1(9Z)/22:0); CL(14:0/14:1(11Z)/16:1(9Z)/22:1(11Z)); CL(14:0/14:1(11Z)/16:1(9Z)/22:1(9Z)); CL(14:0/14:1(11Z)/16:1(9Z)/24:0); CL(14:0/14:1(11Z)/16:1(9Z)/24:1(11Z)); CL(14:0/14:1(11Z)/16:1(9Z)/24:1(9Z)); CL(14:0/14:1(11Z)/16:1(9Z)/26:0); CL(14:0/14:1(11Z)/16:1(9Z)/26:1(11Z)); CL(14:0/14:1(11Z)/16:1(9Z)/26:1(9Z)); CL(14:0/14:1(11Z)/16:1(9Z)/28:0); CL(14:0/14:1(11Z)/16:1(9Z)/28:1(11Z)); CL(14:0/14:1(11Z)/16:1(9Z)/28:1(9Z)); CL(14:0/14:1(11Z)/18:0/18:0); CL(14:0/14:1(11Z)/18:0/18:1(11Z)); CL(14:0/14:1(11Z)/18:0/18:1(9Z)); CL(14:0/14:1(11Z)/18:0/20:0); CL(14:0/14:1(11Z)/18:0/20:1(11Z)); CL(14:0/14:1(11Z)/18:0/20:1(13Z)); CL(14:0/14:1(11Z)/18:0/22:0); CL(14:0/14:1(11Z)/18:0/22:1(11Z)); CL(14:0/14:1(11Z)/18:0/22:1(9Z)); CL(14:0/14:1(11Z)/18:0/24:0); CL(14:0/14:1(11Z)/18:0/24:1(11Z)); CL(14:0/14:1(11Z)/18:0/24:1(9Z)); CL(14:0/14:1(11Z)/18:0/26:0); CL(14:0/14:1(11Z)/18:0/26:1(11Z)); CL(14:0/14:1(11Z)/18:0/26:1(9Z)); CL(14:0/14:1(11Z)/18:1(11Z)/18:1(11Z)); CL(14:0/14:1(11Z)/18:1(11Z)/18:1(9Z)); CL(14:0/14:1(11Z)/18:1(11Z)/20:0); CL(14:0/14:1(11Z)/18:1(11Z)/20:1(11Z)); CL(14:0/14:1(11Z)/18:1(11Z)/20:1(13Z)); CL(14:0/14:1(11Z)/18:1(11Z)/22:0); CL(14:0/14:1(11Z)/18:1(11Z)/22:1(11Z)); CL(14:0/14:1(11Z)/18:1(11Z)/22:1(9Z)); CL(14:0/14:1(11Z)/18:1(11Z)/24:0); CL(14:0/14:1(11Z)/18:1(11Z)/24:1(11Z)); CL(14:0/14:1(11Z)/18:1(11Z)/24:1(9Z)); CL(14:0/14:1(11Z)/18:1(11Z)/26:0); CL(14:0/14:1(11Z)/18:1(11Z)/26:1(11Z)); CL(14:0/14:1(11Z)/18:1(11Z)/26:1(9Z)); CL(14:0/14:1(11Z)/18:1(9Z)/18:1(11Z)); CL(14:0/14:1(11Z)/18:1(9Z)/18:1(9Z)); CL(14:0/14:1(11Z)/18:1(9Z)/20:0); CL(14:0/14:1(11Z)/18:1(9Z)/20:1(11Z)); CL(14:0/14:1(11Z)/18:1(9Z)/20:1(13Z)); CL(14:0/14:1(11Z)/18:1(9Z)/22:0); CL(14:0/14:1(11Z)/18:1(9Z)/22:1(11Z)); CL(14:0/14:1(11Z)/18:1(9Z)/22:1(9Z)); CL(14:0/14:1(11Z)/18:1(9Z)/24:0); CL(14:0/14:1(11Z)/18:1(9Z)/24:1(11Z)); CL(14:0/14:1(11Z)/18:1(9Z)/24:1(9Z)); CL(14:0/14:1(11Z)/18:1(9Z)/26:0); CL(14:0/14:1(11Z)/18:1(9Z)/26:1(11Z)); CL(14:0/14:1(11Z)/18:1(9Z)/26:1(9Z)); CL(14:0/14:1(11Z)/20:0/20:0); CL(14:0/14:1(11Z)/20:0/20:1(11Z)); CL(14:0/14:1(11Z)/20:0/20:1(13Z)); CL(14:0/14:1(11Z)/20:0/22:0); CL(14:0/14:1(11Z)/20:0/22:1(11Z)); CL(14:0/14:1(11Z)/20:0/22:1(9Z)); CL(14:0/14:1(11Z)/20:0/24:0); CL(14:0/14:1(11Z)/20:0/24:1(11Z)); CL(14:0/14:1(11Z)/20:0/24:1(9Z)); CL(14:0/14:1(11Z)/20:1(11Z)/20:1(11Z)); CL(14:0/14:1(11Z)/20:1(11Z)/20:1(13Z)); CL(14:0/14:1(11Z)/20:1(11Z)/22:0); CL(14:0/14:1(11Z)/20:1(11Z)/22:1(11Z)); CL(14:0/14:1(11Z)/20:1(11Z)/22:1(9Z)); CL(14:0/14:1(11Z)/20:1(11Z)/24:0); CL(14:0/14:1(11Z)/20:1(11Z)/24:1(11Z)); CL(14:0/14:1(11Z)/20:1(11Z)/24:1(9Z)); CL(14:0/14:1(11Z)/20:1(13Z)/20:1(11Z)); CL(14:0/14:1(11Z)/20:1(13Z)/20:1(13Z)); CL(14:0/14:1(11Z)/20:1(13Z)/22:0); CL(14:0/14:1(11Z)/20:1(13Z)/22:1(11Z)); CL(14:0/14:1(11Z)/20:1(13Z)/22:1(9Z)); CL(14:0/14:1(11Z)/20:1(13Z)/24:0); CL(14:0/14:1(11Z)/20:1(13Z)/24:1(11Z)); CL(14:0/14:1(11Z)/20:1(13Z)/24:1(9Z)); CL(14:0/14:1(11Z)/22:0/22:0); CL(14:0/14:1(11Z)/22:0/22:1(11Z)); CL(14:0/14:1(11Z)/22:0/22:1(9Z)); CL(14:0/14:1(11Z)/22:1(11Z)/22:1(11Z)); CL(14:0/14:1(11Z)/22:1(11Z)/22:1(9Z)); CL(14:0/14:1(11Z)/22:1(9Z)/22:1(11Z)); CL(14:0/14:1(11Z)/22:1(9Z)/22:1(9Z)); CL(14:0/14:1(9Z)/14:1(11Z)/18:0); CL(14:0/14:1(9Z)/14:1(11Z)/18:1(11Z)); CL(14:0/14:1(9Z)/14:1(11Z)/18:1(9Z)); CL(14:0/14:1(9Z)/14:1(11Z)/20:0); CL(14:0/14:1(9Z)/14:1(11Z)/20:1(11Z)); CL(14:0/14:1(9Z)/14:1(11Z)/20:1(13Z)); CL(14:0/14:1(9Z)/14:1(11Z)/22:0); CL(14:0/14:1(9Z)/14:1(11Z)/22:1(11Z)); CL(14:0/14:1(9Z)/14:1(11Z)/22:1(9Z)); CL(14:0/14:1(9Z)/14:1(11Z)/24:0); CL(14:0/14:1(9Z)/14:1(11Z)/24:1(11Z)); CL(14:0/14:1(9Z)/14:1(11Z)/24:1(9Z)); CL(14:0/14:1(9Z)/14:1(11Z)/26:0); CL(14:0/14:1(9Z)/14:1(11Z)/26:1(11Z)); CL(14:0/14:1(9Z)/14:1(11Z)/26:1(9Z)); CL(14:0/14:1(9Z)/14:1(11Z)/28:0); CL(14:0/14:1(9Z)/14:1(11Z)/28:1(11Z)); CL(14:0/14:1(9Z)/14:1(11Z)/28:1(9Z)); CL(14:0/14:1(9Z)/14:1(11Z)/30:0); CL(14:0/14:1(9Z)/14:1(9Z)/18:0); CL(14:0/14:1(9Z)/14:1(9Z)/18:1(11Z)); CL(14:0/14:1(9Z)/14:1(9Z)/18:1(9Z)); CL(14:0/14:1(9Z)/14:1(9Z)/20:0); CL(14:0/14:1(9Z)/14:1(9Z)/20:1(11Z)); CL(14:0/14:1(9Z)/14:1(9Z)/20:1(13Z)); CL(14:0/14:1(9Z)/14:1(9Z)/22:0); CL(14:0/14:1(9Z)/14:1(9Z)/22:1(11Z)); CL(14:0/14:1(9Z)/14:1(9Z)/22:1(9Z)); CL(14:0/14:1(9Z)/14:1(9Z)/24:0); CL(14:0/14:1(9Z)/14:1(9Z)/24:1(11Z)); CL(14:0/14:1(9Z)/14:1(9Z)/24:1(9Z)); CL(14:0/14:1(9Z)/14:1(9Z)/26:0); CL(14:0/14:1(9Z)/14:1(9Z)/26:1(11Z)); CL(14:0/14:1(9Z)/14:1(9Z)/26:1(9Z)); CL(14:0/14:1(9Z)/14:1(9Z)/28:0); CL(14:0/14:1(9Z)/14:1(9Z)/28:1(11Z)); CL(14:0/14:1(9Z)/14:1(9Z)/28:1(9Z)); CL(14:0/14:1(9Z)/14:1(9Z)/30:0); CL(14:0/14:1(9Z)/15:0/23:1(11Z)); CL(14:0/14:1(9Z)/15:0/23:1(9Z)); CL(14:0/14:1(9Z)/15:0/25:0); CL(14:0/14:1(9Z)/15:0/25:1(11Z)); CL(14:0/14:1(9Z)/15:0/25:1(9Z)); CL(14:0/14:1(9Z)/15:0/27:0); CL(14:0/14:1(9Z)/15:0/27:1(11Z)); CL(14:0/14:1(9Z)/15:0/27:1(9Z)); CL(14:0/14:1(9Z)/15:0/29:0); CL(14:0/14:1(9Z)/15:1(11Z)/23:1(11Z)); CL(14:0/14:1(9Z)/15:1(11Z)/23:1(9Z)); CL(14:0/14:1(9Z)/15:1(11Z)/25:0); CL(14:0/14:1(9Z)/15:1(11Z)/25:1(11Z)); CL(14:0/14:1(9Z)/15:1(11Z)/25:1(9Z)); CL(14:0/14:1(9Z)/15:1(11Z)/27:0); CL(14:0/14:1(9Z)/15:1(11Z)/27:1(11Z)); CL(14:0/14:1(9Z)/15:1(11Z)/27:1(9Z)); CL(14:0/14:1(9Z)/15:1(11Z)/29:0); CL(14:0/14:1(9Z)/15:1(9Z)/23:1(11Z)); CL(14:0/14:1(9Z)/15:1(9Z)/23:1(9Z)); CL(14:0/14:1(9Z)/15:1(9Z)/25:0); CL(14:0/14:1(9Z)/15:1(9Z)/25:1(11Z)); CL(14:0/14:1(9Z)/15:1(9Z)/25:1(9Z)); CL(14:0/14:1(9Z)/15:1(9Z)/27:0); CL(14:0/14:1(9Z)/15:1(9Z)/27:1(11Z)); CL(14:0/14:1(9Z)/15:1(9Z)/27:1(9Z)); CL(14:0/14:1(9Z)/15:1(9Z)/29:0); CL(14:0/14:1(9Z)/16:0/16:0); CL(14:0/14:1(9Z)/16:0/16:1(11Z)); CL(14:0/14:1(9Z)/16:0/16:1(9Z)); CL(14:0/14:1(9Z)/16:0/18:0); CL(14:0/14:1(9Z)/16:0/18:1(11Z)); CL(14:0/14:1(9Z)/16:0/18:1(9Z)); CL(14:0/14:1(9Z)/16:0/20:0); CL(14:0/14:1(9Z)/16:0/20:1(11Z)); CL(14:0/14:1(9Z)/16:0/20:1(13Z)); CL(14:0/14:1(9Z)/16:0/22:0); CL(14:0/14:1(9Z)/16:0/22:1(11Z)); CL(14:0/14:1(9Z)/16:0/22:1(9Z)); CL(14:0/14:1(9Z)/16:0/24:0); CL(14:0/14:1(9Z)/16:0/24:1(11Z)); CL(14:0/14:1(9Z)/16:0/24:1(9Z)); CL(14:0/14:1(9Z)/16:0/26:0); CL(14:0/14:1(9Z)/16:0/26:1(11Z)); CL(14:0/14:1(9Z)/16:0/26:1(9Z)); CL(14:0/14:1(9Z)/16:0/28:0); CL(14:0/14:1(9Z)/16:0/28:1(11Z)); CL(14:0/14:1(9Z)/16:0/28:1(9Z)); CL(14:0/14:1(9Z)/16:1(11Z)/16:1(11Z)); CL(14:0/14:1(9Z)/16:1(11Z)/16:1(9Z)); CL(14:0/14:1(9Z)/16:1(11Z)/18:0); CL(14:0/14:1(9Z)/16:1(11Z)/18:1(11Z)); CL(14:0/14:1(9Z)/16:1(11Z)/18:1(9Z)); CL(14:0/14:1(9Z)/16:1(11Z)/20:0); CL(14:0/14:1(9Z)/16:1(11Z)/20:1(11Z)); CL(14:0/14:1(9Z)/16:1(11Z)/20:1(13Z)); CL(14:0/14:1(9Z)/16:1(11Z)/22:0); CL(14:0/14:1(9Z)/16:1(11Z)/22:1(11Z)); CL(14:0/14:1(9Z)/16:1(11Z)/22:1(9Z)); CL(14:0/14:1(9Z)/16:1(11Z)/24:0); CL(14:0/14:1(9Z)/16:1(11Z)/24:1(11Z)); CL(14:0/14:1(9Z)/16:1(11Z)/24:1(9Z)); CL(14:0/14:1(9Z)/16:1(11Z)/26:0); CL(14:0/14:1(9Z)/16:1(11Z)/26:1(11Z)); CL(14:0/14:1(9Z)/16:1(11Z)/26:1(9Z)); CL(14:0/14:1(9Z)/16:1(11Z)/28:0); CL(14:0/14:1(9Z)/16:1(11Z)/28:1(11Z)); CL(14:0/14:1(9Z)/16:1(11Z)/28:1(9Z)); CL(14:0/14:1(9Z)/16:1(9Z)/16:1(11Z)); CL(14:0/14:1(9Z)/16:1(9Z)/16:1(9Z)); CL(14:0/14:1(9Z)/16:1(9Z)/18:0); CL(14:0/14:1(9Z)/16:1(9Z)/18:1(11Z)); CL(14:0/14:1(9Z)/16:1(9Z)/18:1(9Z)); CL(14:0/14:1(9Z)/16:1(9Z)/20:0); CL(14:0/14:1(9Z)/16:1(9Z)/20:1(11Z)); CL(14:0/14:1(9Z)/16:1(9Z)/20:1(13Z)); CL(14:0/14:1(9Z)/16:1(9Z)/22:0); CL(14:0/14:1(9Z)/16:1(9Z)/22:1(11Z)); CL(14:0/14:1(9Z)/16:1(9Z)/22:1(9Z)); CL(14:0/14:1(9Z)/16:1(9Z)/24:0); CL(14:0/14:1(9Z)/16:1(9Z)/24:1(11Z)); CL(14:0/14:1(9Z)/16:1(9Z)/24:1(9Z)); CL(14:0/14:1(9Z)/16:1(9Z)/26:0); CL(14:0/14:1(9Z)/16:1(9Z)/26:1(11Z)); CL(14:0/14:1(9Z)/16:1(9Z)/26:1(9Z)); CL(14:0/14:1(9Z)/16:1(9Z)/28:0); CL(14:0/14:1(9Z)/16:1(9Z)/28:1(11Z)); CL(14:0/14:1(9Z)/16:1(9Z)/28:1(9Z)); CL(14:0/14:1(9Z)/18:0/18:0); CL(14:0/14:1(9Z)/18:0/18:1(11Z)); CL(14:0/14:1(9Z)/18:0/18:1(9Z)); CL(14:0/14:1(9Z)/18:0/20:0); CL(14:0/14:1(9Z)/18:0/20:1(11Z)); CL(14:0/14:1(9Z)/18:0/20:1(13Z)); CL(14:0/14:1(9Z)/18:0/22:0); CL(14:0/14:1(9Z)/18:0/22:1(11Z)); CL(14:0/14:1(9Z)/18:0/22:1(9Z)); CL(14:0/14:1(9Z)/18:0/24:0); CL(14:0/14:1(9Z)/18:0/24:1(11Z)); CL(14:0/14:1(9Z)/18:0/24:1(9Z)); CL(14:0/14:1(9Z)/18:0/26:0); CL(14:0/14:1(9Z)/18:0/26:1(11Z)); CL(14:0/14:1(9Z)/18:0/26:1(9Z)); CL(14:0/14:1(9Z)/18:1(11Z)/18:1(11Z)); CL(14:0/14:1(9Z)/18:1(11Z)/18:1(9Z)); CL(14:0/14:1(9Z)/18:1(11Z)/20:0); CL(14:0/14:1(9Z)/18:1(11Z)/20:1(11Z)); CL(14:0/14:1(9Z)/18:1(11Z)/20:1(13Z)); CL(14:0/14:1(9Z)/18:1(11Z)/22:0); CL(14:0/14:1(9Z)/18:1(11Z)/22:1(11Z)); CL(14:0/14:1(9Z)/18:1(11Z)/22:1(9Z)); CL(14:0/14:1(9Z)/18:1(11Z)/24:0); CL(14:0/14:1(9Z)/18:1(11Z)/24:1(11Z)); CL(14:0/14:1(9Z)/18:1(11Z)/24:1(9Z)); CL(14:0/14:1(9Z)/18:1(11Z)/26:0); CL(14:0/14:1(9Z)/18:1(11Z)/26:1(11Z)); CL(14:0/14:1(9Z)/18:1(11Z)/26:1(9Z)); CL(14:0/14:1(9Z)/18:1(9Z)/18:1(11Z)); CL(14:0/14:1(9Z)/18:1(9Z)/18:1(9Z)); CL(14:0/14:1(9Z)/18:1(9Z)/20:0); CL(14:0/14:1(9Z)/18:1(9Z)/20:1(11Z)); CL(14:0/14:1(9Z)/18:1(9Z)/20:1(13Z)); CL(14:0/14:1(9Z)/18:1(9Z)/22:0); CL(14:0/14:1(9Z)/18:1(9Z)/22:1(11Z)); CL(14:0/14:1(9Z)/18:1(9Z)/22:1(9Z)); CL(14:0/14:1(9Z)/18:1(9Z)/24:0); CL(14:0/14:1(9Z)/18:1(9Z)/24:1(11Z)); CL(14:0/14:1(9Z)/18:1(9Z)/24:1(9Z)); CL(14:0/14:1(9Z)/18:1(9Z)/26:0); CL(14:0/14:1(9Z)/18:1(9Z)/26:1(11Z)); CL(14:0/14:1(9Z)/18:1(9Z)/26:1(9Z)); CL(14:0/14:1(9Z)/20:0/20:0); CL(14:0/14:1(9Z)/20:0/20:1(11Z)); CL(14:0/14:1(9Z)/20:0/20:1(13Z)); CL(14:0/14:1(9Z)/20:0/22:0); CL(14:0/14:1(9Z)/20:0/22:1(11Z)); CL(14:0/14:1(9Z)/20:0/22:1(9Z)); CL(14:0/14:1(9Z)/20:0/24:0); CL(14:0/14:1(9Z)/20:0/24:1(11Z)); CL(14:0/14:1(9Z)/20:0/24:1(9Z)); CL(14:0/14:1(9Z)/20:1(11Z)/20:1(11Z)); CL(14:0/14:1(9Z)/20:1(11Z)/20:1(13Z)); CL(14:0/14:1(9Z)/20:1(11Z)/22:0); CL(14:0/14:1(9Z)/20:1(11Z)/22:1(11Z)); CL(14:0/14:1(9Z)/20:1(11Z)/22:1(9Z)); CL(14:0/14:1(9Z)/20:1(11Z)/24:0); CL(14:0/14:1(9Z)/20:1(11Z)/24:1(11Z)); CL(14:0/14:1(9Z)/20:1(11Z)/24:1(9Z)); CL(14:0/14:1(9Z)/20:1(13Z)/20:1(11Z)); CL(14:0/14:1(9Z)/20:1(13Z)/20:1(13Z)); CL(14:0/14:1(9Z)/20:1(13Z)/22:0); CL(14:0/14:1(9Z)/20:1(13Z)/22:1(11Z)); CL(14:0/14:1(9Z)/20:1(13Z)/22:1(9Z)); CL(14:0/14:1(9Z)/20:1(13Z)/24:0); CL(14:0/14:1(9Z)/20:1(13Z)/24:1(11Z)); CL(14:0/14:1(9Z)/20:1(13Z)/24:1(9Z)); CL(14:0/14:1(9Z)/22:0/22:0); CL(14:0/14:1(9Z)/22:0/22:1(11Z)); CL(14:0/14:1(9Z)/22:0/22:1(9Z)); CL(14:0/14:1(9Z)/22:1(11Z)/22:1(11Z)); CL(14:0/14:1(9Z)/22:1(11Z)/22:1(9Z)); CL(14:0/14:1(9Z)/22:1(9Z)/22:1(11Z)); CL(14:0/14:1(9Z)/22:1(9Z)/22:1(9Z)); CL(14:0/15:0/14:0/15:0); CL(14:0/15:0/15:0/16:0); CL(14:0/15:0/15:0/16:1(11Z)); CL(14:0/15:0/15:0/16:1(9Z)); CL(14:0/15:0/15:0/18:0); CL(14:0/15:0/15:0/18:1(11Z)); CL(14:0/15:0/15:0/18:1(9Z)); CL(14:0/15:0/15:0/20:0); CL(14:0/15:0/15:0/20:1(11Z)); CL(14:0/15:0/15:0/20:1(13Z)); CL(14:0/15:0/15:0/22:0); CL(14:0/15:0/15:0/22:1(11Z)); CL(14:0/15:0/15:0/22:1(9Z)); CL(14:0/15:0/15:0/24:0)